Neurocan core protein (gene NCAN, UniProt O14594, HMDBP02407, locus 19p12); also called Chondroitin sulfate proteoglycan 3

Organism: Homo sapiens
Type: enzyme
Location: Secreted
General function: Involved in sugar binding
Specific function: May modulate neuronal adhesion and neurite growth during development by binding to neural cell adhesion molecules (NG-CAM and N-CAM). Chondroitin sulfate proteoglycan; binds to hyaluronic acid
Domains: Sushi (PF00084), Lectin_C (PF00059), V-set (PF07686), Xlink (PF00193)

Associated metabolites:
Chondroitin; Chondroitin sulfate; Hyaluronic acid

Gene Ontology:
Function: ion binding; hyaluronic acid binding; glycosaminoglycan binding; polysaccharide binding; pattern binding; sugar binding; carbohydrate binding; calcium ion binding; binding; metal ion binding; cation binding
Process: cell adhesion; cellular process

References:
PMID 15057824, PMID 9795216